A glycan

[Properties]
- Mass: 1365.3
- Composition: (Gal)3 (Glc)1 (GlcNAc)2 (LFuc)2

This glycan is (Gal)3 (Glc)1 (GlcNAc)2 (LFuc)2.
KEGG glycan G01161
